Curated chemical-gene interactions, Comparative Toxicogenomics Database
Organism: Mus musculus

The compound results in increased activity of protein:
- Top1 (PMID 2164630)

Effects on cell and tissue processes:
- the compound results in increased nucleic acid phosphodiester bond hydrolysis (PMID 2164630)

Compound: 3'-deamino-3'-(3-cyano-4-morpholinyl)doxorubicin (MeSH C038555)
